Pathway: tetrahydrofolate interconversion
Organism: Pectobacterium carotovorum subsp. carotovorum (Erwinia carotovora subsp. carotovora)

Class: One-carbon metabolism

Member: 5,10-methylenetetrahydrofolate reductase, gene metF, UniProt P71319, EC 1.5.1.54
  (6R)-5,10-methylene-5,6,7,8-tetrahydrofolate + NADH + H(+) => (6S)-5-methyl-5,6,7,8-tetrahydrofolate + NAD(+) [RHEA:19821]
  Cofactors: FAD
  Function: Catalyzes the NADH-dependent reduction of 5,10-methylenetetrahydrofolate to 5-methyltetrahydrofolate. Is required to provide the methyl group necessary for methionine synthetase to convert homocysteine to methionine; the methyl group is given by 5-methyltetrahydrofolate.
